Calvin Cycle C4

Source: MetaCrop pathway diagram (crop plants)

Processes:
1. D-glyceraldehyde 3-phosphate [plastid, mesophyll cell] <=> dihydroxyacetone phosphate [plastid, mesophyll cell]
   catalysed by: triose-phosphate isomerase (EC 5.3.1.1) [plastid, mesophyll cell]
2. dihydroxyacetone phosphate [plastid, mesophyll cell] + P [cytosol, mesophyll cell] => dihydroxyacetone phosphate [cytosol, mesophyll cell] + P [plastid, mesophyll cell]
   stimulated by: triosephosphate phosphate translocator [membrane, mesophyll cell]
3. dihydroxyacetone phosphate [cytosol, mesophyll cell] <=> dihydroxyacetone phosphate [cytosol, bundle sheath cell]
4. ATP [plastid, bundle sheath cell] + 3-phospho-D-glycerate [plastid, bundle sheath cell] <=> 1,3-bisphospho-D-glycerate [plastid, bundle sheath cell] + ADP [plastid, bundle sheath cell]
   catalysed by: phosphoglycerate kinase (EC 2.7.2.3) [plastid, bundle sheath cell]
5. 1,3-bisphospho-D-glycerate [plastid, bundle sheath cell] + NADPH [plastid, bundle sheath cell] + H+ [plastid, bundle sheath cell] <=> NADP+ [plastid, bundle sheath cell] + P [plastid, bundle sheath cell] + D-glyceraldehyde 3-phosphate [plastid, bundle sheath cell]
   catalysed by: glyceraldehyde-3-phosphate dehydrogenase (NADP(+)) (phosphorylating) (EC 1.2.1.13) [plastid, bundle sheath cell]
6. P [plastid, bundle sheath cell] + dihydroxyacetone phosphate [cytosol, bundle sheath cell] => dihydroxyacetone phosphate [plastid, bundle sheath cell] + P [cytosol, bundle sheath cell]
   stimulated by: triosephosphate phosphate translocator [membrane, bundle sheath cell]
7. 3-phospho-D-glycerate [plastid, bundle sheath cell] + P [cytosol, bundle sheath cell] => 3-phospho- D-glycerate [cytosol, bundle sheath cell] + P [plastid, bundle sheath cell]
   stimulated by: triosephosphate phosphate translocator [membrane, bundle sheath cell]
8. 3-phospho- D-glycerate [cytosol, bundle sheath cell] <=> 3-phospho- D-glycerate [cytosol, mesophyll cell]
9. P [plastid, mesophyll cell] + 3-phospho- D-glycerate [cytosol, mesophyll cell] => P [cytosol, mesophyll cell] + 3-phospho-D-glycerate [plastid, mesophyll cell]
   stimulated by: triosephosphate phosphate translocator [membrane, mesophyll cell]
10. ATP [plastid, mesophyll cell] + 3-phospho-D-glycerate [plastid, mesophyll cell] <=> ADP [plastid, mesophyll cell] + 1,3-bisphospho-D-glycerate [plastid, mesophyll cell]
   catalysed by: phosphoglycerate kinase (EC 2.7.2.3) [plastid, mesophyll cell]
11. 1,3-bisphospho-D-glycerate [plastid, mesophyll cell] + NADPH [plastid, mesophyll cell] + H+ [plastid, mesophyll cell] <=> NADP+ [plastid, mesophyll cell] + P [plastid, mesophyll cell] + D-glyceraldehyde 3-phosphate [plastid, mesophyll cell]
   catalysed by: glyceraldehyde-3-phosphate dehydrogenase (NADP(+)) (phosphorylating) (EC 1.2.1.13) [plastid, mesophyll cell]
12. P [cytosol, mesophyll cell] + D-glyceraldehyde 3-phosphate [plastid, mesophyll cell] => D-glyceraldehyde 3-phosphate [cytosol, mesophyll cell] + P [plastid, mesophyll cell]
   stimulated by: triosephosphate phosphate translocator [membrane, mesophyll cell]
13. D-glyceraldehyde 3-phosphate [cytosol, mesophyll cell] <=> D-glyceraldehyde 3-phosphate [cytosol, bundle sheath cell]
14. P [plastid, bundle sheath cell] + D-glyceraldehyde 3-phosphate [cytosol, bundle sheath cell] => D-glyceraldehyde 3-phosphate [plastid, bundle sheath cell] + P [cytosol, bundle sheath cell]
   stimulated by: triosephosphate phosphate translocator [membrane, bundle sheath cell]
15. D-glyceraldehyde 3-phosphate [plastid, bundle sheath cell] <=> dihydroxyacetone phosphate [plastid, bundle sheath cell]
   catalysed by: triose-phosphate isomerase (EC 5.3.1.1) [plastid, bundle sheath cell]
16. dihydroxyacetone phosphate [plastid, bundle sheath cell] + D-glyceraldehyde 3-phosphate [plastid, bundle sheath cell] <=> D-fructose 1,6-bisphosphate [plastid, bundle sheath cell]
   catalysed by: fructose-bisphosphate aldolase (EC 4.1.2.13) [plastid, bundle sheath cell]
17. D-fructose 1,6-bisphosphate [plastid, bundle sheath cell] + H2O [plastid, bundle sheath cell] => D-fructose 6-phosphate [plastid, bundle sheath cell] + P [plastid, bundle sheath cell]
   catalysed by: fructose-bisphosphatase (EC 3.1.3.11) [plastid, bundle sheath cell]
18. D-glyceraldehyde 3-phosphate [plastid, bundle sheath cell] + D-fructose 6-phosphate [plastid, bundle sheath cell] <=> D-xylulose 5-phosphate [plastid, bundle sheath cell] + D-erythrose 4-phosphate [plastid, bundle sheath cell]
   catalysed by: transketolase (EC 2.2.1.1) [plastid, bundle sheath cell]
19. D-erythrose 4-phosphate [plastid, bundle sheath cell] + dihydroxyacetone phosphate [plastid, bundle sheath cell] <=> D-sedoheptulose 1,7-bisphosphate [plastid, bundle sheath cell]
   catalysed by: fructose-bisphosphate aldolase (EC 4.1.2.13) [plastid, bundle sheath cell]
20. D-sedoheptulose 1,7-bisphosphate [plastid, bundle sheath cell] + H2O [plastid, bundle sheath cell] => D-sedoheptulose 7-phosphate [plastid, bundle sheath cell] + P [plastid, bundle sheath cell]
   catalysed by: sedoheptulose-bisphosphatase (EC 3.1.3.37) [plastid, bundle sheath cell]
21. D-sedoheptulose 7-phosphate [plastid, bundle sheath cell] + D-glyceraldehyde 3-phosphate [plastid, bundle sheath cell] <=> D-xylulose 5-phosphate [plastid, bundle sheath cell] + D-ribose 5-phosphate [plastid, bundle sheath cell]
   catalysed by: transketolase (EC 2.2.1.1) [plastid, bundle sheath cell]
22. D-xylulose 5-phosphate [plastid, bundle sheath cell] <=> D-ribulose 5-phosphate [plastid, bundle sheath cell]
   catalysed by: ribulose-phosphate 3-epimerase (EC 5.1.3.1) [plastid, bundle sheath cell]
23. D-ribose 5-phosphate [plastid, bundle sheath cell] <=> D-ribulose 5-phosphate [plastid, bundle sheath cell]
   catalysed by: ribose-5-phosphate isomerase (EC 5.3.1.6) [plastid, bundle sheath cell]
24. D-ribulose 5-phosphate [plastid, bundle sheath cell] + ATP [plastid, bundle sheath cell] => D-ribulose 1,5-bisphosphate [plastid, bundle sheath cell] + ADP [plastid, bundle sheath cell]
   catalysed by: phosphoribulokinase (EC 2.7.1.19) [plastid, bundle sheath cell]
25. D-ribulose 1,5-bisphosphate [plastid, bundle sheath cell] + CO2 [plastid, bundle sheath cell] + H2O [plastid, bundle sheath cell] => 2 3-phospho-D-glycerate [plastid, bundle sheath cell] + 2 H+ [plastid, bundle sheath cell]
   catalysed by: ribulose-bisphosphate carboxylase (EC 4.1.1.39) [plastid, bundle sheath cell]
